ssp2
Schizosaccharomyces pombe, Gene Ontology annotations (PomBase)

Regulator gene: SPCC74.03c, AMP-activated serine/threonine-protein kinase catalytic subunit Ssp2

Targets (1):
- scr1 (SPBC1D7.02c), DNA-binding transcription repressor, glucose sensing, Scr1: target of protein serine/threonine kinase activity, mutant phenotype, during or as part of cellular response to glucose starvation, positive regulation of transcription by RNA polymerase II, PMID 22140232
